Antigens, Viral
Mus musculus, Comparative Toxicogenomics Database, MeSH D000956

Antigens, Viral results in increased expression of protein:
- Myd88, Ticam1, Ticam2, Traf6 (PMID 26861016)

Antigens, Viral results in increased phosphorylation of protein:
- Irf3, Rela, Tbk1 (PMID 26861016)

Antigens, Viral results in increased expression of mRNA:
- Ifnb1 (PMID 26861016)

Effects on cell and tissue processes:
- Antigens, Viral results in increased positive regulation of NF-kappaB transcription factor activity, in Macrophages, Cell Line (PMID 26861016)
